N,N-dimethyl-2-(2-amino-4-cyanophenylthio)benzylamine
Homo sapiens, Comparative Toxicogenomics Database, MeSH C420885

N,N-dimethyl-2-(2-amino-4-cyanophenylthio)benzylamine binds to protein:
- SLC6A4 (PMID 20483717)

Interactions in context:
- N-Methyl-3,4-methylenedioxyamphetamine affects the reaction [N,N-dimethyl-2-(2-amino-4-cyanophenylthio)benzylamine binds to SLC6A4 protein] (PMID 20483717)
